Ortholog: CCR4-NOT transcriptional complex subunit CAF120
KEGG ortholog K12609
Symbol: CAF120

Pathways
RNA degradation (map03018)

Functional classification
KEGG Orthology (KO) > Brite Hierarchies > Protein families: genetic information processing > Messenger RNA biogenesis
Messenger RNA biogenesis > Eukaryotic type > mRNA degradation factors > 3'-5' decay > Ccr4-NOT complex

Genes in model organisms
Saccharomyces cerevisiae (budding yeast): SKG3, CAF120

References
Tomishige N et al. SKG1, a suppressor gene of synthetic lethality of kex2Deltagas1Delta mutations, encodes a novel membrane protein that affects cell wall composition. Yeast 22:141-55 (2005) PMID:15645486
